Nonaketamide tricyclic intermediate <=> Pretetramid
KEGG reaction R09196

## Equation
Nonaketamide tricyclic intermediate <=> Pretetramid

## Compounds
* Nonaketamide tricyclic intermediate (C18294, C19H14NO6SR)
* Pretetramid (C18295, C19H13NO6)

## Substrate-product pairs
* Nonaketamide tricyclic intermediate / Pretetramid (RC02462)

## Pathways
* Tetracycline biosynthesis (map00253)
* Biosynthesis of type II polyketide products (map01057)
* Metabolic pathways (map01100)
* Biosynthesis of secondary metabolites (map01110)
